Links between MAP kinase signaling cascades and control of LDL receptor expression in HepG2 cells
Protein kinase C activation stabilizes LDL receptor mRNA via the JNK pathway in HepG2 cells. Noelle B. Vargas, et al. J Lipid Res. 2009 Mar;50(3):386-397. PMC2638102, Fig. 8

Links between MAP kinase signaling cascades and control of LDL receptor expression in HepG2 cells. Stimulation of HepG2 cells with TPA rapidly activates the three major MAPK pathways. While TPA is a potent activator of several PKC isoforms, it remains possible that some effects of TPA on the MAPK cascades are independent of PKC. This may be particularly true for the p38MAPKpathway, because pretreatment with the PKC inhibitor BIM did not detectably alter activation of p38MAPK following TPA treatment (). Details describing different steps in the induction of LDL receptor expression following activation of the MAPK pathways are related in the text.

Automatic matches of the figure's words to Homo sapiens gene names (unchecked): MAPK8, MAPK3, PRKCH, PRKCI, MAPK11, MAPK1, PRKD3, MAPK10, MAPK9, PRKCA, PRKCG, MAPK14, PRKCE, PRKCZ, MAP2K7, MAPK13, PRKCD, MAPK12, MAP2K3, PRKCQ, MAP2K2, PRKCB, MAP2K4, MAP2K1
